L-lysine biosynthesis via DAP pathway in Salmonella paratyphi A (strain ATCC 9150 / SARB42)

Class: Amino-acid biosynthesis

Sub-pathway: (S)-tetrahydrodipicolinate from L-aspartate
Step 3 of 4: 4-hydroxy-tetrahydrodipicolinate synthase, gene dapA (SPA0380), UniProt Q5PLS1, EC 4.3.3.7
  L-aspartate 4-semialdehyde + pyruvate = (2S,4S)-4-hydroxy-2,3,4,5-tetrahydrodipicolinate + H2O + H(+) [RHEA:34171]
  Location: Cytoplasm
  Evidence for the pathway: by sequence model
Step 4 of 4: 4-hydroxy-tetrahydrodipicolinate reductase, gene dapB (SPA0065), UniProt Q5PIL9, EC 1.17.1.8
  (S)-2,3,4,5-tetrahydrodipicolinate + NAD(+) + H2O = (2S,4S)-4-hydroxy-2,3,4,5-tetrahydrodipicolinate + NADH + H(+) [RHEA:35323]
  (S)-2,3,4,5-tetrahydrodipicolinate + NADP(+) + H2O = (2S,4S)-4-hydroxy-2,3,4,5-tetrahydrodipicolinate + NADPH + H(+) [RHEA:35331]
  Location: Cytoplasm
  Function: Catalyzes the conversion of 4-hydroxy-tetrahydrodipicolinate (HTPA) to tetrahydrodipicolinate.
  Evidence for the pathway: by sequence model

Sub-pathway: LL-2,6-diaminopimelate from (S)-tetrahydrodipicolinate (succinylase route)
Step 1 of 3: 2,3,4,5-tetrahydropyridine-2,6-dicarboxylate N-succinyltransferase, gene dapD (SPA0219), UniProt Q5PD57, EC 2.3.1.117
  (S)-2,3,4,5-tetrahydrodipicolinate + succinyl-CoA + H2O = (S)-2-succinylamino-6-oxoheptanedioate + CoA [RHEA:17325]
  Location: Cytoplasm
  Evidence for the pathway: by sequence model
Step 3 of 3: Succinyl-diaminopimelate desuccinylase, gene dapE (SPA0386), UniProt Q5PLR5, EC 3.5.1.18
  N-succinyl-(2S,6S)-2,6-diaminopimelate + H2O = (2S,6S)-2,6-diaminopimelate + succinate [RHEA:22608]
  Cofactors: Zn(2+), Co(2+)
  Function: Catalyzes the hydrolysis of N-succinyl-L,L-diaminopimelic acid (SDAP), forming succinate and LL-2,6-diaminopimelate (DAP), an intermediate involved in the bacterial biosynthesis of lysine and meso-diaminopimelic acid, an essential component of bacterial cell walls.
  Evidence for the pathway: by sequence model

Sub-pathway: DL-2,6-diaminopimelate from LL-2,6-diaminopimelate
Step 1 of 1: Diaminopimelate epimerase, gene dapF (SPA3788), UniProt Q5PKM6, EC 5.1.1.7
  (2S,6S)-2,6-diaminopimelate = meso-2,6-diaminopimelate [RHEA:15393]
  Location: Cytoplasm
  Function: Catalyzes the stereoinversion of LL-2,6-diaminopimelate (L,L-DAP) to meso-diaminopimelate (meso-DAP), a precursor of L-lysine and an essential component of the bacterial peptidoglycan.
  Evidence for the pathway: by sequence model
